Mir674 (MGI:MGI:3629631)
GO-CAM causal activity model. Organism: Mus musculus.

Annotated activities:
- Mir674 acts causally upstream of or within cellular response to amino acid stimulus (occurs in liver) [direct assay: PMID 20548288]
- Mir674 acts causally upstream of or within long-term synaptic potentiation [expression pattern: PMID 25858512]
- Mir674 acts causally upstream of or within sensory perception of sound [expression pattern: PMID 23646144]